Organism: Cutaneotrichosporon curvatum (Oleaginous yeast) (Cryptococcus curvatus)

Sub-pathway: pyruvate from D-glyceraldehyde 3-phosphate
Step 1 of 5: Glyceraldehyde-3-phosphate dehydrogenase, gene GPD, UniProt Q9Y796, EC 1.2.1.12
  D-glyceraldehyde 3-phosphate + phosphate + NAD(+) = (2R)-3-phospho-glyceroyl phosphate + NADH + H(+) [RHEA:10300]
  Location: Cytoplasm

Pathway: glycolysis (carbohydrate degradation) in Cutaneotrichosporon curvatum (Oleaginous yeast) (Cryptococcus curvatus).
